Complex: DBC1-SIRT1 complex
Species: Homo sapiens
Database: CORUM
Description: DBC1 inhibits SIRT1-mediated deacetylation of p53. DBC1-mediated inhibitory effects specifically act on SIRT1 deacetylase activity. DBC1 promotes p53-mediated apoptosis through specific inhibition of SIRT1.
Synonyms: CCAR2-SIRT1 complex
Functions: positive regulation of apoptotic process; regulation of protein deacetylation
Cell line: HeLa cells, U2OS cells
Purification: affinity chromatography technology; anti bait coimmunoprecipitation
Reference: PMID 18235502

Subunits (2):
- SIRT1 (sirtuin 1): NAD-dependent protein deacetylase sirtuin-1
- CCAR2 (cell cycle and apoptosis regulator 2): Cell cycle and apoptosis regulator protein 2
